Text mining of the figure suggests these Homo sapiens genes: CTNNB1, APC, NF2, SMAD7, MST1, SMAD3, SMAD4, SMAD2, LATS2, LATS1

Caption: Genetic and Signalling pathway dysregulation in AC. (A): Desmosomes play a crucial role in cell adhesion, mechanical anchorage, and communication between cardiomyocytes. (B): The desmosome structure consists of several proteins: Desmoplakin (DSP), Plakoglobin (JUP), and Plakophilin-2 (PKP2) form the intracellular portion, separated into an outer and inner dense plaque, while the intercellular portion is characterized by the interaction between cadherin proteins, Desmoglein-2 (DSG2), and Desmocolin-2 (DSC2). (C): The dysregulation of signalling pathways is fundamental in the progression of the disease. Wnt/β-catenin dysregulation occurs through desmosome destabilization and subsequent JUP protein release, leading to adipogenesis and fibrogenesis. The activation of the Hippo/YAP-TAZ pathway leads to the accumulation p-YAP in the cytosol, its degradation and the subsequent altered gene expression associated with adipogenesis and apoptosis. p-YAP also binds and sequesters β-catenin, reducing its transcriptional activities. The upregulated TGF-β signalling pathway contributes to cardiac repair, remodelling, and fibrosis. Image created with Biorender
Paper: In Vivo Approaches to Understand Arrhythmogenic Cardiomyopathy: Perspectives on Animal Models. Giovanni Risato, et al. Cells. 2024 Aug;13(15). PMC11311808, F2
Pathway figure: Genetic and Signalling pathway dysregulation in AC
